Tetrahydrofolate interconversion in Streptococcus pyogenes serotype M18 (strain MGAS8232)

Class: One-carbon metabolism

Member: Formate--tetrahydrofolate ligase 1, gene fhs1 (spyM18_1165), UniProt Q8P0X5, EC 6.3.4.3
  (6S)-5,6,7,8-tetrahydrofolate + formate + ATP = (6R)-10-formyltetrahydrofolate + ADP + phosphate [RHEA:20221]
  Evidence for the pathway: by sequence model
Member: Formate--tetrahydrofolate ligase 2, gene fhs2 (spyM18_2144), UniProt Q8NZ49, EC 6.3.4.3
  (6S)-5,6,7,8-tetrahydrofolate + formate + ATP = (6R)-10-formyltetrahydrofolate + ADP + phosphate [RHEA:20221]
  Evidence for the pathway: by sequence model
Member: Bifunctional protein FolD, gene folD (spyM18_1520), UniProt Q7CN13, EC 1.5.1.5, 3.5.4.9
  (6R)-5,10-methylene-5,6,7,8-tetrahydrofolate + NADP(+) = (6R)-5,10-methenyltetrahydrofolate + NADPH [RHEA:22812]
  (6R)-5,10-methenyltetrahydrofolate + H2O = (6R)-10-formyltetrahydrofolate + H(+) [RHEA:23700]
  Function: Catalyzes the oxidation of 5,10-methylenetetrahydrofolate to 5,10-methenyltetrahydrofolate and then the hydrolysis of 5,10-methenyltetrahydrofolate to 10-formyltetrahydrofolate.
  Evidence for the pathway: by sequence model
Member: Serine hydroxymethyltransferase, gene glyA (spyM18_1105), UniProt Q8P122, EC 2.1.2.1
  (6R)-5,10-methylene-5,6,7,8-tetrahydrofolate + glycine + H2O = (6S)-5,6,7,8-tetrahydrofolate + L-serine [RHEA:15481]
  Cofactors: pyridoxal 5'-phosphate
  Location: Cytoplasm
  Function: Catalyzes the reversible interconversion of serine and glycine with tetrahydrofolate (THF) serving as the one-carbon carrier. This reaction serves as the major source of one-carbon groups required for the biosynthesis of purines, thymidylate, methionine, and other important biomolecules. Also exhibits THF-independent aldolase activity toward beta-hydroxyamino acids, producing glycine and aldehydes, via a retro-aldol mechanism.
  Evidence for the pathway: by sequence model
